A compound

[Properties]
  Formula: C8H8O2
  Exact mass: 136.0524
  Mol weight: 136.15

Name of this compound: p-Anisaldehyde
KEGG compound C10761

[Cross-references]
  CAS: 123-11-5
  PubChem: 12944
  KNApSAcK: C00002636
  NIKKAJI: J3.618H
